FAD biosynthesis in Haloterrigena turkmenica (strain ATCC 51198 / DSM 5511 / JCM 9101 / NCIMB 13204 / VKM B-1734 / 4k) (Halococcus turkmenicus)

Class: Cofactor biosynthesis

Sub-pathway: FAD from FMN
Step 1 of 1: FAD synthase, gene ribL (Htur_2116), UniProt D2RTP8, EC 2.7.7.2
  FMN + ATP + H(+) = FAD + diphosphate [RHEA:17237]
  Cofactors: a divalent metal cation
  Evidence for the pathway: by sequence model
